Branched-Chain Amino Acids Metabolism in DCM
Emerging Insights into the Relationship Between Amino Acid Metabolism and Diabetic Cardiomyopathy. Yi Wen, et al. Biomolecules. 2025 Jul;15(7). PMC12292140, F3

Branched-Chain Amino Acids Metabolism in DCM. Under physiological conditions, BCAAs undergo catabolism via a series of enzymatic reactions in the mitochondria of skeletal muscle, myocardium, and hepatic tissues. In diabetes, the interplay of impaired glucose/lipid metabolism, vagal dysfunction, and gut microbiota disruption alters the status of substrates and enzymes within the myocardial BCAA metabolic pathway, which contributes to the pathogenesis of DCM. Mechanistically, autophagy dysregulation, oxidative stress, and inflammatory responses collectively drive myocardial hypertrophy and fibrosis, ultimately manifesting as impaired cardiac function. An upward arrow indicates an increase in a substance or the promotion of a biological process, while a downward arrow indicates a decrease in a substance or the inhibition of a biological process
